Pathway figure: Diagram depicting the inhibitory and activating effects of OSU-A9 on the Akt–NFKB signaling axis and stress response signaling, respectively
Paper: OSU-A9, a potent indole-3-carbinol derivative, suppresses breast tumor growth by targeting the Akt–NF-κB pathway and stress response signaling. Jing-Ru Weng, et al. Carcinogenesis. 2009 Oct;30(10):1702-1709. PMC2757549, Fig. 6
Candidate Homo sapiens genes, from OCR of the figure and alias matching: AKT2, AKT3, ESR1, GSK3B, MAPK11, AKT1, NFKB1, NKRF, REL, ERBB2, DDIT3, NFKB2, AHR, RELA, ESR2, MAPK13, MAPK14, IKBKG, IKBKB, MAPK12, RELB, CHUK

Caption: Diagram depicting the inhibitory and activating effects of OSU-A9 on the Akt–NF-κB signaling axis and stress response signaling, respectively. The ability of OSU-A9 to affect these two signaling networks and thus target different facets of breast malignancy underlies its high potency in suppressing tumor growth.
